Equation: pyruvate + phosphate + ATP = phosphoenolpyruvate + AMP + diphosphate + H(+)
Participants:
- pyruvate: CHEBI:15361; formula C3H3O3, charge -1; SMILES CC(=O)C(=O)[O-]
- phosphate [hydrogenphosphate]: CHEBI:43474; formula HO4P, charge -2; SMILES O=P([O-])([O-])O
- ATP [ATP(4−)]: CHEBI:30616; formula C10H12N5O13P3, charge -4; SMILES Nc1ncnc2c1ncn2[C@@H]1O[C@H](COP(=O)([O-])OP(=O)([O-])OP(=O)([O-])[O-])[C@@H](O)[C@H]1O
- phosphoenolpyruvate [phosphonatoenolpyruvate]: CHEBI:58702; formula C3H2O6P, charge -3; SMILES C=C(OP(=O)([O-])[O-])C(=O)[O-]
- AMP [adenosine 5'-monophosphate(2−)]: CHEBI:456215; formula C10H12N5O7P, charge -2; SMILES Nc1ncnc2c1ncn2[C@@H]1O[C@H](COP(=O)([O-])[O-])[C@@H](O)[C@H]1O
- diphosphate [diphosphate(3−)]: CHEBI:33019; formula HO7P2, charge -3; SMILES O=P([O-])([O-])OP(=O)([O-])O
- H(+) [hydron]: CHEBI:15378; formula H, charge 1; SMILES [H+]
Reaction SMILES (left to right): CC(=O)C(=O)[O-].O=P([O-])([O-])O.NC1=NC=NC2=C1N=CN2[C@@H]1O[C@H](COP(=O)([O-])OP(=O)([O-])OP(=O)([O-])[O-])[C@@H](O)[C@H]1O>>C=C(OP(=O)([O-])[O-])C(=O)[O-].NC1=NC=NC2=C1N=CN2[C@@H]1O[C@H](COP(=O)([O-])[O-])[C@@H](O)[C@H]1O.O=P([O-])([O-])OP(=O)([O-])O.[H+]
Status: approved, chemically balanced.

Enzymes curated in Swiss-Prot (20 proteins, 18 organisms):
- Arabidopsis thaliana (Mouse-ear cress): PPDK (O23404; experimental; PMID:21414960, PMID:21883547)
- Entamoeba histolytica (strain ATCC 30459 / HM-1:IMSS / ABRM): PPDK (P37213; physiological direction right-to-left; experimental; PMID:15485834)
- Zea mays (Maize): PPDK1 (P11155; experimental; PMID:10683263, PMID:21414960, PMID:9038349); PPDK2 (Q42368)
- Clostridium symbiosum (Bacteroides symbiosus): ppdK (P22983)
- Flaveria bidentis (Coastal plain yellowtops) (Ethulia bidentis): (Q39735)
- Flaveria brownii (Brown's yellowtops): PPDK (Q39734)
- Flaveria pringlei: PPDK (Q42736)
- Flaveria trinervia (Clustered yellowtops) (Oedera trinervia): PPDK (P22221)
- Giardia intestinalis (Giardia lamblia): (P51776)
- Mesembryanthemum crystallinum (Common ice plant) (Cryophytum crystallinum): PPD (Q42910)
- Oryza sativa subsp. japonica (Rice): PPDK1 (Q6AVA8); PPDK2 (Q75KR1)
- Rhizobium meliloti (strain 1021) (Ensifer meliloti) (Sinorhizobium meliloti): ppdK (Q59754; by similarity)
- Rickettsia bellii (strain RML369-C): ppdK (Q1RH78; by similarity)
- Rickettsia conorii (strain ATCC VR-613 / Malish 7): ppdK (Q92HI8; by similarity)
- Rickettsia felis (strain ATCC VR-1525 / URRWXCal2) (Rickettsia azadi): ppdK (Q4ULI7; by similarity)
- Rickettsia prowazekii (strain Madrid E): ppdK (Q9ZD55; by similarity)
- Rickettsia typhi (strain ATCC VR-144 / Wilmington): ppdK (Q68WP2; by similarity)
- Treponema pallidum (strain DSM 117211 / Nichols): ppdK (O83728; by similarity)

Literature: PMID:8110745, PMID:7857929, PMID:21414960, PMID:21883547, PMID:9168612

Enzyme classification: EC 2.7.9.1, pyruvate, phosphate dikinase
Gene Ontology function: GO:0050242 pyruvate, phosphate dikinase activity
Cross-references: M-CSA M0207; MetaCyc PYRUVATEORTHOPHOSPHATE-DIKINASE-RXN; KEGG R00206
Rhea entry RHEA:10756.
